Signed pathway graph from Reactome. Organism: Homo sapiens.

DP-1:E2F1 complex activates transcription of (+) BBC3
BBC3 activates or gives rise to (+) BBC3

Genes (2): BBC3, E2F1

Pathway: Activation of PUMA and translocation to mitochondria